Ortholog: fused
KEGG ortholog K06228
Symbol: FU
EC: 2.7.11.1

Pathways
- Hedgehog signaling pathway - fly (map04341)

Diseases
- Primary ciliary dyskinesia (H00564)

Functional classification
- KEGG Orthology (KO) > Brite Hierarchies > Protein families: metabolism > Protein kinases
- KEGG Orthology (KO) > Brite Hierarchies > Protein families: signaling and cellular processes > Cilium and associated proteins
- Enzymes > 2. Transferases > 2.7  Transferring phosphorus-containing groups > 2.7.11  Protein-serine/threonine kinases > 2.7.11.1  non-specific serine/threonine protein kinase
- Protein kinases > Serine/threonine kinases: Other > ULK family [OT]
- Cilium and associated proteins > Motile cilia and associated proteins > Other motile cilia associated proteins

Genes in model organisms
- Homo sapiens (human): STK36
- Mus musculus (house mouse): Stk36
- Drosophila melanogaster (fruit fly): fu
- Arabidopsis thaliana (thale cress): FU
- Rattus norvegicus (rat): Stk36
- Danio rerio (zebrafish): stk36
- Oryza sativa japonica (Japanese rice): 4352122

References
- Murone M et al. Gli regulation by the opposing activities of fused and suppressor of fused. Nat Cell Biol 2:310-2 (2000) doi:10.1038/35010610
